BTNL10P (Homo sapiens): relations recorded in Comparative Toxicogenomics Database

BTNL10P is affected by silicon dioxide [PMID 34973136].